# Warfarin
KEGG compound C01541

## Properties
- Formula: C19H16O4
- Exact mass: 308.1049
- Mol weight: 308.33

## Classification
- Pesticides > Pesticides > Rodenticides > Coumarin rodenticides

## Comment
- Same as: D08682

## Cross-references
- CAS: 81-81-2
- PubChem: 4702
- NIKKAJI: J3.862H J489.785D
